Aromatic catabolism and gene regulation in R
Small-Molecule Acetylation Controls the Degradation of Benzoate and Photosynthesis in Rhodopseudomonas palustris. Chelsey M. VanDrisse, et al. mBio. 2018 Sep-Oct;9(5):e01895-18. PMC6191541, F1

Aromatic catabolism and gene regulation in R. palustris. (A) Benzoate is activated to its CoA thioester by BadA. Hydroxybenzoate can also be converted to benzoyl-CoA in multiple steps by HbaA and HbaBC. The benzene ring of benzoyl-CoA is reduced by BadDEFG, yielding cyclohex-1,5-ene-carboxyl-CoA, which is further reduced by BadJ to cyclohex-1-ene-carboxyl-CoA. The latter is the entry point for cyclohexanecarboxylate into the pathway. Cyclohex-1-ene-carboxyl-CoA undergoes a ring reduction, ring cleavage, and several β-oxidations to eventually form acetyl-CoA. Arrows between cyclohex-1-ene-carboxyl-CoA and acetyl-CoA represent a simplified version of enzymatic reactions carried out by BadK, BadH, and BadI. BadA, benzoyl-CoA synthetase; HbaA, 4-hydroxybenzoyl-CoA synthetase; HcrABC, 4-hydroxybenzoyl-CoA reductase; BadDEFG, benzoyl-CoA reductase; BadB, ferredoxin; AliA, cyclohexancarboxyl-CoA synthetase; AliB, cyclohexancarboxyl-CoA dehydrogenase. Adapted from Harwood and Gibson (). (B) Gene regulation of the badDEFGAB operon. Under low-oxygen conditions, phosphorylated FixL (FixL-P) relays its phosphate to FixJ, and FixJ-P activates expression of the global regulator, fixK. FixK activates aadR transcription, and AadR activates expression of the badDEFGAB operon (). BadM is an Rrf2-like regulator that represses the badDEFGAB operon (). The promoter region of BadM has been characterized and lies between badD and the upstream gene, badC (not shown). FixL, sensor histidine kinase; FixJ, response regulator; FixK, transcriptional regulator; AadR, Crp-like transcriptional activator; BadM, transcription factor.
